sn-glycerol-3-phosphate import ATP-binding protein UgpC (ugpC, PA3187)

Organism: Pseudomonas aeruginosa PAO1
Location: Cell inner membrane; Peripheral membrane protein
General function: Involved in nucleotide binding
Specific function: Part of the ABC transporter complex UgpABCE involved in sn-glycerol-3-phosphate import. Responsible for energy coupling to the transport system (Probable). Can also transport glycerophosphoryl diesters

Metabolites
Adenosine triphosphate; ADP; Glycerol 2-phosphate; Glycerol 3-phosphate; Glycerophosphocholine; Glycerophosphoglycerol; Glycerylphosphorylethanolamine; Hydrogen ion; Inorganic phosphate; Phosphate; Sn-Glycero-3-phospho-1-inositol; Water

Gene Ontology
Component: ATP-binding cassette (ABC) transporter complex; macromolecular complex; protein complex
Function: adenyl nucleotide binding; adenyl ribonucleotide binding; ATP binding; ATPase activity; binding; catalytic activity; hydrolase activity; hydrolase activity, acting on acid anhydrides; hydrolase activity, acting on acid anhydrides, catalyzing transmembrane movement of substances; hydrolase activity, acting on acid anhydrides, in phosphorus-containing anhydrides; nucleoside binding; nucleoside-triphosphatase activity; nucleotide binding; purine nucleoside binding; pyrophosphatase activity; transporter activity
Process: establishment of localization; transport